EC 3.1.2.20: acyl-CoA hydrolase (BRENDA) (part 2 of 7)
Names used in Rattus norvegicus: CTE1 [Durgan 2006]; cytosolic thioesterase 1 [Durgan 2006]; acyl-CoA thioesterase 1 [Momose 2011]; acyl-CoA thioesterase 2 [Momose 2011]; acyl-CoA thioesterase [Novgorodov 2011]; palmitoyl-CoA hydrolase [Novgorodov 2011]

Protein in Homo sapiens: studied in [Bronfman 1984, Berge 1981c, Poupon 1999, Broustas 1996, Yamada 1996, Duttaroy 2003, Yamaori 2007, Mandel 2009, Cantu 2014]; ACOT7 (O00154) (human brain long-chain acyl-CoA hydrolase hBACH) [Yamada 1999]; isozymes CTE-I and MTE-I [Maloberti 2002]; ACOT8 (O14734) (ACOT8 (O14734): should be renamed as PTE I; ACOT8 (O14734): hTE) [Jones 1999]; thioesterase II [Cohen 2000]; patients with lowered type-II acyl-CoA thioesterase protein and activity in human skin fibroblasts [Hunt 2005]; ACOT6 (Q3I5F7) [Hunt 2006]; ACOT13 (Q9NPJ3) [Cao 2009]; THEM4 (Q5T1C6) [Zhuravleva 2012]
Reaction and mechanism in Homo sapiens: an acyl-CoA + H2O = CoA + a carboxylate (based on the results of quantum mechanics/molecular mechanics metadynamics techniques simulations, it is demonstrated that hotdog-fold hTHEM2 follows a simple mechanism in which a water molecule directly attacks the carbonyl carbon atom to cleave the thioester bond without requiring an enzyme-substrate covalent intermediate the reaction, providing evidence for the formation of a tetrahedral-like transition state) [Cantu 2014]
Natural substrates and products in Homo sapiens: palmitoyl-CoA + H2O -> CoA + palmitate [Bronfman 1984, Berge 1981c, Yamada 1996]; arachidonoyl-CoA + H2O -> CoA + arachidonate (involved in cholesterol metabolism) [Maloberti 2002]; arachidonoyl-CoA + H2O -> CoA + arachidonate (enzyme is responsible for the mobilization of stored arachidonic acid in cells) [Maloberti 2002]; no sufficient evidence that acyl-CoA is also the likely substrate in vivo [Cohen 2000]; enzyme binds tightly and specifically to HIV-1 Nef protein, overview [Cohen 2000]
Substrates and products in Homo sapiens: acetyl-CoA + H2O -> CoA + acetate [Bronfman 1984, Cao 2009]; dodecanoyl-CoA + H2O -> CoA + dodecanoate (i.e. lauroyl-CoA) [Bronfman 1984]; hexadecanoyl-CoA + H2O -> CoA + hexadecanoate (i.e. palmitoyl-CoA) [Bronfman 1984, Berge 1981c, Yamada 1999, Yamada 1996, Duttaroy 2003]; n-butyryl-CoA + H2O -> CoA + n-butanoate [Bronfman 1984]; oleoyl-CoA + H2O -> CoA + oleate [Bronfman 1984, Yamada 1999, Yamada 1996, Cao 2009]; acyl-CoA + H2O -> CoA + a carboxylate [Poupon 1999]; acyl-CoA + H2O -> CoA + a carboxylate (acyl-CoA of chain length C8-C18) [Yamada 1999]; acyl-CoA + H2O -> CoA + a carboxylate (long-chain fatty-acyl-CoA) [Yamada 1999]; arachidonoyl-CoA + H2O -> CoA + arachidonate [Yamada 1999, Maloberti 2002, Duttaroy 2003, Cao 2009, Zhuravleva 2012]; dodecanoyl-CoA + H2O -> CoA + dodecanoate [Yamada 1999, Hunt 2006]; hexadecanoyl-CoA + H2O -> CoA + hexadecanoate (best substrate) [Yamada 1999]; octanoyl-CoA + H2O -> CoA + octanoate [Yamada 1999]; decanoyl-CoA + H2O -> CoA + decanoate [Jones 1999]; acyl-CoA + H2O -> CoA + a carboxylate (preference for unsaturated acyl-CoA) [Duttaroy 2003]; gamma-linolenoyl-CoA + H2O -> CoA + gamma-linolenoate (best substrate) [Duttaroy 2003]; linoleoyl-CoA + H2O -> CoA + linoleate [Duttaroy 2003, Cao 2009]; substrate specificity [Duttaroy 2003]; hexadecanoyl-CoA + H2O -> CoA + hexadecanoate [Cohen 2000, Hunt 2006]; eicosanoyl-CoA + H2O -> CoA + eicosanoic acid [Hunt 2006]; ACOT4 protein is active on succinyl-CoA and medium to long chain acyl-CoAs. Human ACOT4 gene has acquired the functions of three mouse genes by a functional convergent evolution [Hunt 2006]; octadecanoyl-CoA + H2O -> CoA + octadecanoate [Hunt 2006]; succinyl-CoA + H2O -> CoA + succinate [Hunt 2006]; tetradecanoyl-CoA + H2O -> CoA + tetradecanoate [Hunt 2006]; nafamostat + H2O -> 6-hydroxynaphthalene-2-carboximidamide + 4-carbamidamidobenzoic acid [Yamaori 2007]; palmitoyl-CoA + H2O -> CoA + palmitate [Yamaori 2007, Cao 2009, Zhuravleva 2012]; 2-butenoyl-CoA + H2O -> CoA + 2-butenoate [Cao 2009]; 3,4-dihydroxyphenylacetyl-CoA + H2O -> CoA + 3,4-dihydroxyphenylacetate [Cao 2009]; 3,5-dihydroxyphenylacetyl-CoA + H2O -> CoA + 3,5-dihydroxyphenylacetate [Cao 2009]; 3-hydroxy-3-methylglutaryl-CoA + H2O -> CoA + 3-hydroxy-3-methylglutarate [Cao 2009]; 3-hydroxybenzoyl-CoA + H2O -> CoA + 3-hydroxybenzoate [Cao 2009]; 3-hydroxyphenylacetyl-CoA + H2O -> CoA + 3-hydroxyphenylacetate [Cao 2009]; 4-chlorobenzoyl-CoA + H2O -> CoA + 4-chlorobenzoate [Cao 2009]
Substrates and products in Homo sapiens: 4-hydroxyphenylacetyl-CoA + H2O -> CoA + 4-hydroxyphenylacetate [Cao 2009]; beta-hydroxybutyryl-CoA + H2O -> CoA + beta-hydroxybutyrate [Cao 2009]; beta-methylcrotonyl-CoA + H2O -> CoA + beta-methylcrotonate [Cao 2009]; crotonyl-CoA + H2O -> CoA + crotonate [Cao 2009]; glutaryl-CoA + H2O -> CoA + glutarate [Cao 2009]; lauroyl-CoA + H2O -> CoA + laurate [Cao 2009]; malonyl-CoA + H2O -> CoA + malonate [Cao 2009]; methylmalonyl-CoA + H2O -> CoA + methylmalonate [Cao 2009]; myristoyl-CoA + H2O -> CoA + myristate [Cao 2009]; n-butyryl-CoA + H2O -> CoA + n-butyrate [Cao 2009]; n-decanoyl-CoA + H2O -> CoA + n-decanoate [Cao 2009]; n-hexanoyl-CoA + H2O -> CoA + n-hexanoate [Cao 2009]; n-octanoyl-CoA + H2O -> CoA + n-octanoate [Cao 2009]; n-propionyl-CoA + H2O -> CoA + n-propionate [Cao 2009]; palmitoleoyl-CoA + H2O -> CoA + palmitoleate [Cao 2009]; phenylacetyl-CoA + H2O -> CoA + phenylacetate [Cao 2009]; stearoyl-CoA + H2O -> CoA + stearate [Cao 2009, Zhuravleva 2012]; tiglyl-CoA + H2O -> CoA + (2E)-2-methylbut-2-enoate [Cao 2009]; hexanoyl-CoA + H2O -> CoA + hexanoate (molecular dynamic simulations are carried out on the X-ray structure 3F5O with hexanoyl-CoA as the substrate) [Cantu 2014]; linolenoyl-CoA + H2O -> CoA + linolenoate [Zhuravleva 2012]; linoleoyl-CoA + H2O -> CoA + linolate [Zhuravleva 2012]; myristoyl-CoA + H2O -> CoA + myristic acid [Zhuravleva 2012]; palmitoleoyl-CoA + H2O -> CoA + palmitoleoate [Zhuravleva 2012]; vaccenoyl-CoA + H2O -> CoA + vaccenoate [Zhuravleva 2012]
Activators (+) in Homo sapiens: bovine serum albumin [Berge 1981c]; ACTH [Maloberti 2002]; linoleic acid (both conjugated and gamma-linoleic acid, increase activity) [Duttaroy 2003]; no stimulation of activity by docosahexaenoic and eisosapentaenoic acids [Duttaroy 2003]
Inhibitors (-) in Homo sapiens: p-chloromercuribenzoic acid [Yamada 1999]; NGDA (isozymes CTE-I and MTE-I) [Maloberti 2002]; no inhibition by acetyl-CoA, diisopropyl fluorophosphate and bis(p-nitrophenyl)phosphate [Yamaori 2007]; Nafamostat (competitive inhibition of palmitoyl-CoA hydrolytic activity) [Yamaori 2007]; palmitoyl-CoA (0.1 mM, 67% inhibition of nafamostat) [Yamaori 2007]; phenylmethylsulfonyl fluoride (0.1 mM, 43% inhibition of nafamostat hydrolysis) [Yamaori 2007]; desulfoCoA [Cao 2009]; phenylacetylmethyl-CoA [Cao 2009]; undecan-2-one-CoA [Cao 2009]
Ki in Homo sapiens: 0.164 mM for Nafamostat [Yamaori 2007]; 0.003 mM for undecan-2-one-CoA (0 mM NaCl) [Cao 2009]; 0.0033 mM for undecan-2-one-CoA (100 mM NaCl) [Cao 2009]; 0.009 mM for desulfoCoA [Cao 2009]; 0.5 mM for phenylacetylmethyl-CoA [Cao 2009]
KM in Homo sapiens: 0.0064 mM for hexadecanoyl-CoA (pH 7.4, 30°C) [Yamada 1999]; 0.0076 mM for dodecanoyl-CoA (pH 7.4, 30°C) [Yamada 1999]; 0.0088 mM for oleoyl-CoA (pH 7.4, 30°C) [Yamada 1999]; 0.0092 mM for Arachidonoyl-CoA (pH 7.4, 30°C) [Yamada 1999]; 0.014 mM for octanoyl-CoA (pH 7.4, 30°C) [Yamada 1999]; 0.002 mM for Arachidonoyl-CoA (isozyme MTE-I, pH 7.4, 37°C) [Maloberti 2002]; 0.0041 mM for Arachidonoyl-CoA (isozyme CTE-I, pH 7.4, 37°C) [Maloberti 2002]; 0.014 mM for succinyl-CoA [Hunt 2006]; 0.0049 mM for n-decanoyl-CoA (wild-type protein, pH7.5, 25°C) [Cao 2009]; 0.005 mM for myristoyl-CoA (wild-type protein, pH7.5, 25°C) [Cao 2009]; 0.009 mM for oleoyl-CoA (wild-type protein, pH7.5, 25°C) [Cao 2009]; 0.009 mM for palmitoleoyl-CoA (wild-type protein, pH7.5, 25°C) [Cao 2009]; 0.009 mM for myristoyl-CoA (wild-type protein, pH7.5, 37°C) [Cao 2009]; 0.0099 mM for lauroyl-CoA (wild-type protein, pH7.5, 25°C) [Cao 2009]; 0.01 mM for 3,4-dihydroxyphenylacetyl-CoA (wild-type protein, pH7.5, 25°C) [Cao 2009]; 0.016 mM for palmitoyl-CoA (wild-type protein, pH7.5, 25°C) [Cao 2009]; 0.02 mM for stearoyl-CoA (wild-type protein, pH7.5, 25°C) [Cao 2009]; 0.02 mM for Arachidonoyl-CoA (wild-type protein, pH7.5, 25°C) [Cao 2009]; 0.025 mM for 3,5-dihydroxyphenylacetyl-CoA (wild-type protein, pH7.5, 25°C) [Cao 2009]; 0.026 mM for 3-hydroxyphenylacetyl-CoA (H56A mutant protein, pH7.5, 25°C) [Cao 2009]; 0.026 mM for n-octanoyl-CoA (wild-type protein, pH7.5, 25°C) [Cao 2009]; 0.032 mM for 3-hydroxybenzoyl-CoA (wild-type protein, pH7.5, 25°C) [Cao 2009]; 0.049 mM for 4-hydroxyphenylacetyl-CoA (wild-type protein, pH7.5, 25°C) [Cao 2009]; 0.07 mM for n-hexanoyl-CoA (wild-type protein, pH7.5, 25°C) [Cao 2009]; 0.11 mM for beta-hydroxybutyryl-CoA (wild-type protein, pH7.5, 25°C) [Cao 2009]; 0.12 mM for 3-hydroxyphenylacetyl-CoA (K136A mutant protein, pH7.5, 25°C) [Cao 2009]; 0.12 mM for beta-methylcrotonyl-CoA (wild-type protein, pH7.5, 25°C) [Cao 2009]; 0.13 mM for 4-chlorobenzoyl-CoA (wild-type protein, pH7.5, 25°C) [Cao 2009]; 0.16 mM for 3-hydroxyphenylacetyl-CoA (T69A mutant protein, pH7.5, 25°C) [Cao 2009]; 0.18 mM for crotonyl-CoA (wild-type protein, pH7.5, 25°C) [Cao 2009]; 0.19 mM for n-propionyl-CoA (wild-type protein, pH7.5, 25°C) [Cao 2009]; 0.21 mM for methylmalonyl-CoA (wild-type protein, pH7.5, 25°C) [Cao 2009]; 0.22 mM for 2-butenoyl-CoA (wild-type protein, pH7.5, 25°C) [Cao 2009]; 0.23 mM for 3-hydroxyphenylacetyl-CoA (D65E mutant protein, pH7.5, 25°C) [Cao 2009]
KM in Homo sapiens: 0.24 mM for phenylacetyl-CoA (wild-type protein, pH7.5, 25°C) [Cao 2009]; 0.25 mM for tiglyl-CoA (wild-type protein, pH7.5, 25°C) [Cao 2009]; 0.28 mM for malonyl-CoA (wild-type protein, pH7.5, 25°C) [Cao 2009]; 0.29 mM for acetyl-CoA (wild-type protein, pH7.5, 25°C) [Cao 2009]; 0.3 mM for 3-hydroxyphenylacetyl-CoA (N50A mutant protein, pH7.5, 25°C) [Cao 2009]; 0.31 mM for 3-hydroxyphenylacetyl-CoA (S83A mutant protein, pH7.5, 25°C) [Cao 2009]; 0.31 mM for linoleoyl-CoA (wild-type protein, pH7.5, 25°C) [Cao 2009]; 0.36 mM for 3-hydroxyphenylacetyl-CoA (D65N mutant protein, pH7.5, 25°C) [Cao 2009]; 0.41 mM for 3-hydroxyphenylacetyl-CoA (wild-type protein, pH7.5, 25°C) [Cao 2009]; 0.6 mM for n-butyryl-CoA (wild-type protein, pH7.5, 25°C) [Cao 2009]; 0.62 mM for 3-hydroxyphenylacetyl-CoA (H134A mutant protein, pH7.5, 25°C) [Cao 2009]; 0.67 mM for glutaryl-CoA (wild-type protein, pH7.5, 25°C) [Cao 2009]; 0.9 mM for 3-hydroxyphenylacetyl-CoA (H137A mutant protein, pH7.5, 25°C) [Cao 2009]; 2.9 mM for 3-hydroxy-3-methylglutaryl-CoA (wild-type protein, pH7.5, 25°C) [Cao 2009]; 0.0024 mM for palmitoyl-CoA (pH 7.5, 37°C, wild-type) [Zhuravleva 2012]; 0.0029 mM for vaccenoyl-CoA (pH 7.5, 37°C, wild-type) [Zhuravleva 2012]; 0.0042 mM for stearoyl-CoA (pH 7.5, 37°C, wild-type) [Zhuravleva 2012]; 0.0042 mM for linoleoyl-CoA (pH 7.5, 37°C, wild-type) [Zhuravleva 2012]; 0.0086 mM for myristoyl-CoA (pH 7.5, 37°C, wild-type) [Zhuravleva 2012]; 0.0154 mM for linolenoyl-CoA (pH 7.5, 37°C, wild-type) [Zhuravleva 2012]; 0.019 mM for Arachidonoyl-CoA (pH 7.5, 37°C, wild-type) [Zhuravleva 2012]; 0.026 mM for palmitoleoyl-CoA (pH 7.5, 37°C, wild-type) [Zhuravleva 2012]
kcat in Homo sapiens: no activity observed with 4-hydroxybenzoyl-CoA, lauroyl-acyl carrier protein, myristoyl-acyl carrier protein, palmitoyl-acyl carrier protein, octanoyl-acyl carrier protein, oleoyl-acyl carrier protein and acylated peptide N-acetyl-Gly-Ala-Cys-S-palmitoyl, turnover number of mutant protein D65A below 0.00001 s-1 for 3-hydroxyphenylacetyl-CoA [Cao 2009]; 0.0032 s-1 for 4-chlorobenzoyl-CoA (wild-type protein, pH7.5, 25°C) [Cao 2009]; 0.0044 s-1 for palmitoyl-CoA (wild-type protein, pH7.5, 25°C) [Cao 2009]; 0.0047 s-1 for n-octanoyl-CoA (wild-type protein, pH7.5, 25°C) [Cao 2009]; 0.007 s-1 for 3-hydroxyphenylacetyl-CoA (N50A mutant protein, pH7.5, 25°C) [Cao 2009]; 0.0076 s-1 for crotonyl-CoA (wild-type protein, pH7.5, 25°C) [Cao 2009]; 0.011 s-1 for oleoyl-CoA (wild-type protein, pH7.5, 25°C) [Cao 2009]; 0.011 s-1 for stearoyl-CoA (wild-type protein, pH7.5, 25°C) [Cao 2009]; 0.011 s-1 for 3-hydroxybenzoyl-CoA (wild-type protein, pH7.5, 25°C) [Cao 2009]; 0.014 s-1 for 2-butenoyl-CoA (wild-type protein, pH7.5, 25°C) [Cao 2009]; 0.016 s-1 for n-decanoyl-CoA (wild-type protein, pH7.5, 25°C) [Cao 2009]; 0.017 s-1 for linoleoyl-CoA (wild-type protein, pH7.5, 25°C) [Cao 2009]; 0.017 s-1 for palmitoleoyl-CoA (wild-type protein, pH7.5, 25°C) [Cao 2009]; 0.019 s-1 for lauroyl-CoA (wild-type protein, pH7.5, 25°C) [Cao 2009]; 0.02 s-1 for myristoyl-CoA (wild-type protein, pH7.5, 25°C) [Cao 2009]; 0.02 s-1 for tiglyl-CoA (wild-type protein, pH7.5, 25°C) [Cao 2009]; 0.022 s-1 for Arachidonoyl-CoA (wild-type protein, pH7.5, 25°C) [Cao 2009]; 0.022 s-1 for n-hexanoyl-CoA (wild-type protein, pH7.5, 25°C) [Cao 2009]; 0.023 s-1 for beta-methylcrotonyl-CoA (wild-type protein, pH7.5, 25°C) [Cao 2009]; 0.036 s-1 for n-propionyl-CoA (wild-type protein, pH7.5, 25°C) [Cao 2009]; 0.047 s-1 for n-butyryl-CoA (wild-type protein, pH7.5, 25°C) [Cao 2009]; 0.05 s-1 for glutaryl-CoA (wild-type protein, pH7.5, 25°C) [Cao 2009]; 0.054 s-1 for acetyl-CoA (wild-type protein, pH7.5, 25°C) [Cao 2009]; 0.066 s-1 for malonyl-CoA (wild-type protein, pH7.5, 25°C) [Cao 2009]; 0.07 s-1 for myristoyl-CoA (wild-type protein, pH7.5, 37°C) [Cao 2009]; 0.079 s-1 for 3-hydroxy-3-methylglutaryl-CoA (wild-type protein, pH7.5, 25°C) [Cao 2009]; 0.083 s-1 for methylmalonyl-CoA (wild-type protein, pH7.5, 25°C) [Cao 2009]; 0.084 s-1 for phenylacetyl-CoA (wild-type protein, pH7.5, 25°C) [Cao 2009]; 0.14 s-1 for 4-hydroxyphenylacetyl-CoA (wild-type protein, pH7.5, 25°C) [Cao 2009]; 0.15 s-1 for 3-hydroxyphenylacetyl-CoA (S83A mutant protein, pH7.5, 25°C) [Cao 2009]
kcat in Homo sapiens: 0.16 s-1 for 3-hydroxyphenylacetyl-CoA (D65E mutant protein, pH7.5, 25°C) [Cao 2009]; 0.16 s-1 for 3-hydroxyphenylacetyl-CoA (H134A mutant protein, pH7.5, 25°C) [Cao 2009]; 0.18 s-1 for beta-hydroxybutyryl-CoA (wild-type protein, pH7.5, 25°C) [Cao 2009]; 0.19 s-1 for 3,4-dihydroxyphenylacetyl-CoA (wild-type protein, pH7.5, 25°C) [Cao 2009]; 0.19 s-1 for 3,5-dihydroxyphenylacetyl-CoA (wild-type protein, pH7.5, 25°C) [Cao 2009]; 0.32 s-1 for 3-hydroxyphenylacetyl-CoA (K136A mutant protein, pH7.5, 25°C) [Cao 2009]; 0.36 s-1 for 3-hydroxyphenylacetyl-CoA (D65N mutant protein, pH7.5, 25°C) [Cao 2009]; 0.62 s-1 for 3-hydroxyphenylacetyl-CoA (H56A mutant protein, pH7.5, 25°C) [Cao 2009]; 0.66 s-1 for 3-hydroxyphenylacetyl-CoA (T69A mutant protein, pH7.5, 25°C) [Cao 2009]; 0.83 s-1 for 3-hydroxyphenylacetyl-CoA (H137A mutant protein, pH7.5, 25°C) [Cao 2009]; 1.4 s-1 for 3-hydroxyphenylacetyl-CoA (wild-type protein, pH7.5, 25°C) [Cao 2009]; 0.2 s-1 for stearoyl-CoA (pH 7.5, 37°C, mutant D167A) [Zhuravleva 2012]; 0.5 s-1 for palmitoyl-CoA (pH 7.5, 37°C, mutant D167A) [Zhuravleva 2012]; 0.8 s-1 for linoleoyl-CoA (pH 7.5, 37°C, mutant D167A) [Zhuravleva 2012]; 1.2 s-1 for stearoyl-CoA (pH 7.5, 37°C, wild-type) [Zhuravleva 2012]; 1.4 s-1 for Arachidonoyl-CoA (pH 7.5, 37°C, wild-type) [Zhuravleva 2012]; 1.8 s-1 for vaccenoyl-CoA (pH 7.5, 37°C, wild-type) [Zhuravleva 2012]; 11.5 s-1 for palmitoleoyl-CoA (pH 7.5, 37°C, wild-type) [Zhuravleva 2012]; 12.2 s-1 for linoleoyl-CoA (pH 7.5, 37°C, wild-type) [Zhuravleva 2012]; 13.3 s-1 for linolenoyl-CoA (pH 7.5, 37°C, wild-type) [Zhuravleva 2012]; 16.6 s-1 for palmitoyl-CoA (pH 7.5, 37°C, wild-type) [Zhuravleva 2012]; 19.7 s-1 for myristoyl-CoA (pH 7.5, 37°C, wild-type) [Zhuravleva 2012]
kcat/KM in Homo sapiens: 0.023 mM-1 s-1 for 3-hydroxyphenylacetyl-CoA (N50A mutant protein, pH7.5, 25°C) [Cao 2009]; 0.025 mM-1 s-1 for 4-chlorobenzoyl-CoA (wild-type protein, pH7.5, 25°C) [Cao 2009]; 0.027 mM-1 s-1 for 3-hydroxy-3-methylglutaryl-CoA (wild-type protein, pH7.5, 25°C) [Cao 2009]; 0.054 mM-1 s-1 for linoleoyl-CoA (wild-type protein, pH7.5, 25°C) [Cao 2009]; 0.064 mM-1 s-1 for 2-butenoyl-CoA (wild-type protein, pH7.5, 25°C) [Cao 2009]; 0.078 mM-1 s-1 for n-butyryl-CoA (wild-type protein, pH7.5, 25°C) [Cao 2009]; 0.082 mM-1 s-1 for tiglyl-CoA (wild-type protein, pH7.5, 25°C) [Cao 2009]; 0.17 mM-1 s-1 for 3-hydroxyphenylacetyl-CoA (H134A mutant protein, pH7.5, 25°C) [Cao 2009]; 0.18 mM-1 s-1 for acetyl-CoA (wild-type protein, pH7.5, 25°C) [Cao 2009]; 0.18 mM-1 s-1 for n-octanoyl-CoA (wild-type protein, pH7.5, 25°C) [Cao 2009]; 0.19 mM-1 s-1 for n-propionyl-CoA (wild-type protein, pH7.5, 25°C) [Cao 2009]; 0.19 mM-1 s-1 for beta-methylcrotonyl-CoA (wild-type protein, pH7.5, 25°C) [Cao 2009]; 0.24 mM-1 s-1 for malonyl-CoA (wild-type protein, pH7.5, 25°C) [Cao 2009]; 0.28 mM-1 s-1 for palmitoyl-CoA (wild-type protein, pH7.5, 25°C) [Cao 2009]; 0.31 mM-1 s-1 for n-hexanoyl-CoA (wild-type protein, pH7.5, 25°C) [Cao 2009]; 0.35 mM-1 s-1 for phenylacetyl-CoA (wild-type protein, pH7.5, 25°C) [Cao 2009]; 0.35 mM-1 s-1 for 3-hydroxybenzoyl-CoA (wild-type protein, pH7.5, 25°C) [Cao 2009]; 0.39 mM-1 s-1 for methylmalonyl-CoA (wild-type protein, pH7.5, 25°C) [Cao 2009]; 0.47 mM-1 s-1 for crotonyl-CoA (wild-type protein, pH7.5, 25°C) [Cao 2009]; 0.58 mM-1 s-1 for 3-hydroxyphenylacetyl-CoA (S83A mutant protein, pH7.5, 25°C) [Cao 2009]; 0.67 mM-1 s-1 for 3-hydroxyphenylacetyl-CoA (D65E mutant protein, pH7.5, 25°C) [Cao 2009]; 0.75 mM-1 s-1 for glutaryl-CoA (wild-type protein, pH7.5, 25°C) [Cao 2009]; 0.92 mM-1 s-1 for 3-hydroxyphenylacetyl-CoA (H137A mutant protein, pH7.5, 25°C) [Cao 2009]; 1 mM-1 s-1 for 3-hydroxyphenylacetyl-CoA (D65N mutant protein, pH7.5, 25°C) [Cao 2009]; 1.1 mM-1 s-1 for Arachidonoyl-CoA (wild-type protein, pH7.5, 25°C) [Cao 2009]; 1.3 mM-1 s-1 for oleoyl-CoA (wild-type protein, pH7.5, 25°C) [Cao 2009]; 1.6 mM-1 s-1 for beta-hydroxybutyryl-CoA (wild-type protein, pH7.5, 25°C) [Cao 2009]; 1.9 mM-1 s-1 for lauroyl-CoA (wild-type protein, pH7.5, 25°C) [Cao 2009]; 1.9 mM-1 s-1 for palmitoleoyl-CoA (wild-type protein, pH7.5, 25°C) [Cao 2009]; 2.6 mM-1 s-1 for 3-hydroxyphenylacetyl-CoA (K136A mutant protein, pH7.5, 25°C) [Cao 2009]; 2.9 mM-1 s-1 for 4-hydroxyphenylacetyl-CoA (wild-type protein, pH7.5, 25°C) [Cao 2009]
kcat/KM in Homo sapiens: 3.3 mM-1 s-1 for n-decanoyl-CoA (wild-type protein, pH7.5, 25°C) [Cao 2009]; 4 mM-1 s-1 for myristoyl-CoA (wild-type protein, pH7.5, 25°C) [Cao 2009]; 4.1 mM-1 s-1 for 3-hydroxyphenylacetyl-CoA (T69A mutant protein, pH7.5, 25°C) [Cao 2009]; 5.5 mM-1 s-1 for stearoyl-CoA (wild-type protein, pH7.5, 25°C) [Cao 2009]; 7.7 mM-1 s-1 for myristoyl-CoA (wild-type protein, pH7.5, 37°C) [Cao 2009]; 7.9 mM-1 s-1 for 3,5-dihydroxyphenylacetyl-CoA (wild-type protein, pH7.5, 25°C) [Cao 2009]; 18 mM-1 s-1 for 3,4-dihydroxyphenylacetyl-CoA (wild-type protein, pH7.5, 25°C) [Cao 2009]; 24 mM-1 s-1 for 3-hydroxyphenylacetyl-CoA (H56A mutant protein, pH7.5, 25°C) [Cao 2009]; 35 mM-1 s-1 for 3-hydroxyphenylacetyl-CoA (wild-type protein, pH7.5, 25°C) [Cao 2009]; 73 mM-1 s-1 for Arachidonoyl-CoA (pH 7.5, 37°C, wild-type) [Zhuravleva 2012]; 290 mM-1 s-1 for stearoyl-CoA (pH 7.5, 37°C, wild-type) [Zhuravleva 2012]; 430 mM-1 s-1 for palmitoleoyl-CoA (pH 7.5, 37°C, wild-type) [Zhuravleva 2012]; 540 mM-1 s-1 for vaccenoyl-CoA (pH 7.5, 37°C, wild-type) [Zhuravleva 2012]; 860 mM-1 s-1 for linolenoyl-CoA (pH 7.5, 37°C, wild-type) [Zhuravleva 2012]; 2300 mM-1 s-1 for myristoyl-CoA (pH 7.5, 37°C, wild-type) [Zhuravleva 2012]; 2900 mM-1 s-1 for linoleoyl-CoA (pH 7.5, 37°C, wild-type) [Zhuravleva 2012]; 6900 mM-1 s-1 for palmitoyl-CoA (pH 7.5, 37°C, wild-type) [Zhuravleva 2012]
Specific activity in Homo sapiens: 198 µmol/min/mg (purified native enzyme, substrate palmitoyl-CoA) [Yamada 1999]
Localisation in Homo sapiens: mitochondrion [Bronfman 1984, Poupon 1999, Mandel 2009, Zhuravleva 2012]; peroxisome [Bronfman 1984, Jones 1999, Hunt 2006]; cytosol [Berge 1981c, Poupon 1999, Broustas 1996, Yamada 1999, Yamada 1996, Yamaori 2007]; cytosol (isozyme CTE I) [Maloberti 2002]; mitochondrion (isozyme MTE I) [Maloberti 2002]; peroxisome (thioesterase II) [Cohen 2000]
Source tissue in Homo sapiens: liver [Bronfman 1984, Poupon 1999, Broustas 1996, Yamaori 2007]; blood platelet [Berge 1981c]; aorta [Poupon 1999]; brain [Poupon 1999, Broustas 1996, Yamada 1999, Yamada 1996]; ovary [Poupon 1999]; placenta [Poupon 1999]; spleen [Poupon 1999]; testis [Poupon 1999, Broustas 1996]; thyroid gland [Poupon 1999]; adrenal gland (isozyme CTE-I) [Maloberti 2002]; choriocarcinoma cell (placental) [Duttaroy 2003]; choriocarcinoma cell (i.e. BeWo cells) [Duttaroy 2003]; placenta (choriocarcinoma cell) [Duttaroy 2003]; T-cell [Cohen 2000]; skin fibroblast [Hunt 2005]; heart (weak expression) [Hunt 2006]; kidney (strongest expression in liver and kidney) [Hunt 2006]; liver (strongest expression in liver and kidney) [Hunt 2006]; muscle (weak expression) [Hunt 2006]; placenta (weak expression) [Hunt 2006]
Variants in Homo sapiens: D65A (active site residue) [Cao 2009]; D65E (active site residue) [Cao 2009]; D65N (active site residue) [Cao 2009]; H134A (reduction in catalytic efficiency) [Cao 2009]; H137A (conserved among vertebrate homologues) [Cao 2009]; H56A (active site residue) [Cao 2009]; K136A (relatively small perturbation in catalytic efficiency) [Cao 2009]; N50A (active site residue) [Cao 2009]; S83A (active site residue) [Cao 2009]; T69A (active site residue) [Cao 2009]; D167A (D167 is a key catalytic residue. D167A no longer displays catalytic activity) [Zhuravleva 2012]; DELTA1-37 (mutant lacking the first 37 N-terminal amino acids is excluded from mitochondria) [Zhuravleva 2012]
Subunits in Homo sapiens: x * 40000, SDS-PAGE [Broustas 1996]; oligomer (n * 43000, enzyme is a dimer or a trimer of MW 100 kDa, SDS-PAGE) [Yamada 1999]; x * 36000, SDS-PAGE [Jones 1999]; x * 35000, SDS-PAGE [Cohen 2000]; homotetramer (crystal structure) [Cao 2009]; dimer (gel filtration) [Zhuravleva 2012]; homodimer (gel filtration) [Zhuravleva 2012]; homotetramer (gel filtration, only minor fraction) [Zhuravleva 2012]
Molecular weight in Homo sapiens: 24000 Da (gel filtration) [Berge 1981c]; 40000 Da (gel filtration) [Berge 1981c]; 70000 Da (gel filtration) [Berge 1981c]; 40000 Da (x * 40000, SDS-PAGE) [Broustas 1996]; 43000 Da (n * 43000, enzyme is a dimer or a trimer of MW 100 kDa, SDS-PAGE) [Yamada 1999]; 100000 Da (gel filtration) [Yamada 1999]; 36000 Da (x * 36000, SDS-PAGE) [Jones 1999]; 35000 Da (x * 35000, SDS-PAGE) [Cohen 2000]
pH optimum in Homo sapiens: 7.4 (assay at) [Yamada 1999, Maloberti 2002]; 8 (assay at) [Jones 1999]
Temperature optimum in Homo sapiens: 30 °C (assay at) [Yamada 1999]; 37 °C (assay at) [Maloberti 2002, Jones 1999, Zhuravleva 2012]; 25 °C (assay at) [Cohen 2000]
Stability in Homo sapiens: glycerol and palmitoyl-CoA stabilize [Berge 1981c]
Storage in Homo sapiens: -70°C, 1 week [Berge 1981c]
Crystal structure in Homo sapiens: sitting-drop vapor diffusion method [Mandel 2009]; hanging drop vapor diffusion method [Cao 2009]; enzyme forms homodimers in crystals. DELTA1-34 deletion mutant is crystallized to 1.45 A resolution [Zhuravleva 2012]; enzyme forms homodimers in crystals. DELTA1-34 deletion mutant is crystallized to 1.6 A resolution [Zhuravleva 2012]
Cloning in Homo sapiens: expression in Escherichia coli [Broustas 1996, Maloberti 2002]; DNA sequence determination and analysis, chromosome mapping 1p36.2, expression in Escherichia coli [Yamada 1999]; isozymes MTE-I, His-tagged, and CTE-I, both GST-fusion proteins [Maloberti 2002]; DNA sequence determination and analysis, subcloning in Escherichia coli, expression fused to maltose-binding-protein in Escherichia coli strain DH10B [Jones 1999]; expression as His-tagged enzyme in Escherichia coli and as GST-fusion protein in bacteria [Cohen 2000]; His-taggend version of residue 46-483 expressed in Escherichia coli BL21 (DE3 Rosetta) [Mandel 2009]; His-tagged version expressed in Escherichia coli BL21(DE3) [Cao 2009]; analysis carried out with a deletion mutant lacking the first 35 amino acids DELTA1-34. Expressed in Escherichia coli as a His-tagged fusion protein [Zhuravleva 2012]
Purification in Homo sapiens: 22fold [Berge 1981c]; from brain [Yamada 1999]; recombinant GST-tagged isozymes CTE-I and MTE-I, this one also His-tagged, from Escherichia coli, to homogeneity [Maloberti 2002]; recombinant as His-tagged or GST-fusion protein from bacteria [Cohen 2000]; immobilized metal ion affinity chromatography (Ni2+), gelfiltration [Mandel 2009]; using Ni-NTA chromatography [Zhuravleva 2012]
Names used in Homo sapiens: type-II acyl-CoA thioesterase [Hunt 2005]; ACOT4 [Hunt 2006]; acyl-CoA thioesterase [Hunt 2006, Cantu 2014, Zhuravleva 2012]; long-chain acyl-CoA hydrolase [Yamaori 2007]; acyl-CoA thioesterase (ACOT2) [Mandel 2009]; hTHEM2 [Cao 2009, Cantu 2014]; thioesterase 2 [Cao 2009]; Them4 [Zhuravleva 2012]; Them5 [Zhuravleva 2012]

References:
[Bronfman 1984] Bronfman, M.; Leighton, F. Carnitine acyltransferase and acyl-coenzyme A hydrolase activities in human liver. Quantitative analysis of their subcellular localization (1984), Biochem. J., 224, 721-730.
[Berge 1981c] Berge, R.K.; Hagen, L.E.; Farstad, M. Isolation of palmitoyl-CoA hydrolases from human blood platelets (1981), Biochem. J., 199, 639-547.
[Poupon 1999] Poupon, V.; Begue, B.; Gagnon, J.; Dautry-Varsat, A.; Cerf-Bensussan, N.; Benmerah, A. Molecular cloning and characterization of MT-ACT48, a novel mitochondrial acyl-CoA thioesterase (1999), J. Biol. Chem., 274, 19188-19194.
[Broustas 1996] Broustas, C.G.; Larkins, L.K.; Uhler, M.D.; Hajra, A.K. Molecular cloning and expression of cDNA encoding rat brain cytosolic acyl-coenzyme A thioester hydrolase (1996), J. Biol. Chem., 271, 10470-10476.
[Yamada 1999] Yamada, J.; Kurata, A.; Hirata, M.; Taniguchi, T.; Takama, H.; Furihata, T.; Shiratori, K.; Iida, N.; Takagi-Sakuma, M.; Watanabe, T.; Kurosaki, K.; Endo, T.; Suga, T. Purification, molecular cloning, and genomic organization of human brain long-chain acyl-CoA hydrolase (1999), J. Biochem., 126, 1013-1019.
[Yamada 1996] Yamada, J.; Furihata, T.; Tamura, H.; Watanabe, T.; Suga, T. Long-chain acyl-CoA hydrolase from rat brain cytosol: purification, characterization, and immunohistochemical localization (1996), Arch. Biochem. Biophys., 326, 106-114.
[Maloberti 2002] Maloberti, P.; Lozano, R.C.; Mele, P.G.; Cano, F.; Colonna, C.; Mendez, C.F.; Paz, C.; Podesta, E.J. Concerted regulation of free arachidonic acid and hormone-induced steroid synthesis by acyl-CoA thioesterases and acyl-CoA synthetases in adrenal cells (2002), Eur. J. Biochem., 269, 5599-5607.
[Jones 1999] Jones, J.M.; Nau, K.; Geraghty, M.T.; Erdmann, R.; Gould, S.J. Identification of peroxisomal acyl-CoA thioesterases in yeast and humans (1999), J. Biol. Chem., 274, 9216-9223.
[Duttaroy 2003] Duttaroy, A.K.; Crozet, D.; Taylor, J.; Gordon, M.J. Acyl-CoA thioesterase activity in human placental choriocarcinoma (BeWo), cells: effects of fatty acids (2003), Prostaglandins, 68, 43-48.
[Cohen 2000] Cohen, G.B.; Rangan, V.S.; Chen, B.K.; Smith, S.; Baltimore, D. The human thioesterase II protein binds to a site on HIV-1 Nef critical for CD4 down-regulation (2000), J. Biol. Chem., 275, 23097-23105.
[Hunt 2005] Hunt, M.C.; Ruiter, J.; Mooyer, P.; van Roermond, C.W.T.; Ofman, R.; Ijlst, L.; Wanders, R.J.A. Identification of fatty acid oxidation disorder patients with lowered acyl-CoA thioesterase activity in human skin fibroblasts (2005), Eur. J. Clin. Invest., 35, 38-46.
[Durgan 2006] Durgan, D.J.; Smith, J.K.; Hotze, M.A.; Egbejimi, O.; Cuthbert, K.D.; Zaha, V.G.; Dyck, J.R.; Abel, E.D.; Young, M.E. Distinct transcriptional regulation of long-chain acyl-CoA synthetase isoforms and cytosolic thioesterase 1 in the rodent heart by fatty acids and insulin (2006), Am. J. Physiol. Heart Circ. Physiol., 290, H2480-H2497.
[Hunt 2006] Hunt, M.C.; Rautanen, A.; Westin, M.A.; Svensson, L.T.; Alexson, S.E. Analysis of the mouse and human acyl-CoA thioesterase (ACOT) gene clusters shows that convergent, functional evolution results in a reduced number of human peroxisomal ACOTs (2006), FASEB J., 20, 1855-1864.
[Yamaori 2007] Yamaori, S.; Ukena, E.; Fujiyama, N.; Funahashi, T.; Kimura, T.; Yamamoto, I.; Ohshima, T.; Matsumura, K.; Oda, M.; Watanabe, K. Nafamostat is hydrolysed by human liver cytosolic long-chain acyl-CoA hydrolase (2007), Xenobiotica, 37, 260-270.
[Mandel 2009] Mandel, C.R.; Tweel, B.; Tong, L. Crystal structure of human mitochondrial acyl-CoA thioesterase (ACOT2) (2009), Biochem. Biophys. Res. Commun., 385, 630-633.
[Cao 2009] Cao, J.; Xu, H.; Zhao, H.; Gong, W.; Dunaway-Mariano, D. The mechanisms of human hotdog-fold thioesterase 2 (hTHEM2) substrate recognition and catalysis illuminated by a structure and function based analysis (2009), Biochemistry, 48, 1293-1304.
[Momose 2011] Momose, A.; Fujita, M.; Ohtomo, T.; Umemoto, N.; Tanonaka, K.; Toyoda, H.; Morikawa, M.; Yamada, J. Regulated expression of acyl-CoA thioesterases in the differentiation of cultured rat brown adipocytes (2011), Biochem. Biophys. Res. Commun., 404, 74-78.
[Novgorodov 2011] Novgorodov, S.A.; Wu, B.X.; Gudz, T.I.; Bielawski, J.; Ovchinnikova, T.V.; Hannun, Y.A.; Obeid, L.M. Novel pathway of ceramide production in mitochondria: thioesterase and neutral ceramidase produce ceramide from sphingosine and acyl-CoA (2011), J. Biol. Chem., 286, 25352-25362.
[Cantu 2014] Cantu, D.C.; Ardevol, A.; Rovira, C.; Reilly, P.J. Molecular mechanism of a hotdog-fold acyl-CoA thioesterase (2014), Chemistry, 20, 9045-9051.
[Zhuravleva 2012] Zhuravleva, E.; Gut, H.; Hynx, D.; Marcellin, D.; Bleck, C.K.; Genoud, C.; Cron, P.; Keusch, J.J.; Dummler, B.; Esposti, M.D.; Hemmings, B.A. Acyl coenzyme A thioesterase Them5/Acot15 is involved in cardiolipin remodeling and fatty liver development (2012), Mol. Cell. Biol., 32, 2685-2697.